Target: ICOS
Organism: Homo sapiens
Identifier: Q9Y6W8
Protein name: Inducible T-cell costimulator

Regulation collected from pathway and interaction resources:
1. ICOSLG (ICOS ligand) activates ICOS [Baccin2019, BioGRID, CellChatDB, CellPhoneDB, CellTalkDB, HINT, HPRD, ICELLNET, IntAct, KEGG-MEDICUS, NetPath, SIGNOR, SPIKE, UniProt, Wang, Wojtowicz2020, connectomeDB2020, iTALK; PMID 11956294, 23954143, 21955433, 25769613, 29879883, 16951355, 33033255, 10657606, 11023515, 14599850, 27559335]
2. TNF (Tumor necrosis factor) acts on ICOS [CellTalkDB; PMID 32103204]
3. Signalling regulators without a cited paper, each inhibits ICOS: CTLA4 [Wang]
4. NFATC2 (Nuclear factor of activated T-cells, cytoplasmic 2) induces transcription of ICOS [ExTRI, TFactS; PMID 16880206, 17986443]
5. STAT3 (Signal transducer and activator of transcription 3) induces transcription of ICOS [ExTRI, NTNU.Curated; PMID 21765024, 23923047]
6. FOXP3 (Forkhead box protein P3) regulates transcription of ICOS [HTRIdb; PMID 20554955]
7. STAT6 (Signal transducer and activator of transcription 6) induces transcription of ICOS [IntAct; PMID 25126783]
8. hsa-miR-101-3p targets the mRNA of ICOS [miRecords; PMID 18172933]
9. Binding partners, no direction known: ICOS [HPRD, InnateDB, NetPath; PMID 11169414, 10657606, 16217039]

Intercellular roles and location: adhesion, cell adhesion, cell surface, cell surface ligand, extracellular, ligand, plasma membrane, plasma membrane transmembrane, receptor, secreted, transmembrane, transmembrane predicted
NetPath pathways: T Cell Receptor (TCR)